Data on one enzyme class from the literature (BRENDA) (part 12 of 13)

Kumar, A.; Bora, U. Molecular docking studies of curcumin natural derivatives with DNA topoisomerase I and II-DNA complexes (2014), Interdiscip. Sci. Comput. Life Sci., 6, 285-291 .
Organisms: Homo sapiens
Inhibitors (-): curcumin sulfate (i.e. diferuloylmethane sulfate); cyclocurcumin; daunorubicin; doxorubicin; etoposide; Teniposide

Kawano, S.; Kato, Y.; Okada, N.; Sano, K.; Tsutsui, K.; Tsutsui, K.M.; Ikeda, S. DNA-binding activity of rat DNA topoisomerase II alpha C-terminal domain contributes to efficient DNA catenation in vitro (2016), J. Biochem., 159, 363-369 .
Organisms: Rattus norvegicus
Substrates and products: negatively supercoiled pUC18 plasmid DNA + ATP + H2O -> relaxed pUC18 plasmid DNA + ADP + phosphate
Cofactors: ATP (dependent on)
Function: physiological function (in proliferating cells, topoisomerase II activities of DNA catenation or decatenation are required for condensation of chromosomes and segregation of chromatids)
Cloning: FLAG-tagged enzyme is expressed in HEK-293 cells, GST-tagged enzyme C-terminal domain is expressed in Escherichia coli JM109 cells
Purification: glutathione Sepharose column chromatography

Plech, T.; Kapro?, B.; Paneth, A.; Wujec, M.; Czarnomysy, R.; Bielawska, A.; Bielawski, K.; Trotsko, N.; Ku?mierz, E.; Paneth, P. Search for human DNA topoisomerase II poisons in the group of 2,5-disubstituted-1,3,4-thiadiazoles (2015), J. Enzyme Inhib. Med. Chem., 30, 1021-1026 .
Organisms: Homo sapiens
Inhibitors (-): 2-(3-fluorophenylamino)-5-(3-hydroxyphenyl)-1,3,4-thiadiazole (DNA topoisomerase II catalytic inhibitor); 2-(4-bromophenylamino)-5-(2,4-dichlorophenyl)-1,3,4-thiadiazole (DNA topoisomerase II poison); 2-(4-fluorophenylamino)-5-(2,4-dichlorophenyl)-1,3,4-thiadiazole (DNA topoisomerase II poison)
Source tissue: MCF-7 cell; MDA-MB-231 cell

Gadelle, D.; Krupovic, M.; Raymann, K.; Mayer, C.; Forterre, P. DNA topoisomerase VIII A novel subfamily of type IIB topoisomerases encoded by free or integrated plasmids in Archaea and Bacteria (2014), Nucleic Acids Res., 42, 8578-8591 .
Organisms: Paenibacillus polymyxa, Paenibacillus polymyxa M1
Substrates and products: catenated kDNA + ATP + H2O -> decatenated kDNA + ADP + phosphate (very weak decatenation activity) [Paenibacillus polymyxa, Paenibacillus polymyxa M1]; negatively supercoiled plasmid pBR322 DNA + ATP + H2O -> relaxed plasmid pBR322 DNA + ADP + phosphate [Paenibacillus polymyxa, Paenibacillus polymyxa M1]; positively supercoiled plasmid pBR322 DNA + ATP + H2O -> relaxed plasmid pBR322 DNA + ADP + phosphate [Paenibacillus polymyxa, Paenibacillus polymyxa M1]
Cofactors: ATP (dependent on) [Paenibacillus polymyxa]
Metals and ions: Mg2+ (dependent on) [Paenibacillus polymyxa]
Cloning: expressed in Escherichia coli BL21(DE3) cells [Paenibacillus polymyxa]
Purification: Strep-tactin column chromatography and Superdex 200 gel filtration [Paenibacillus polymyxa]

Li, H.; Xie, N.; Gleave, M.E.; Dong, X. Catalytic inhibitors of DNA topoisomerase II suppress the androgen receptor signaling and prostate cancer progression (2015), Oncotarget, 6, 20474-20484 .
Organisms: Homo sapiens
Inhibitors (-): ICRF187 (catalytic inhibitor); ICRF193 (catalytic inhibitor)
Source tissue: LNCaP cell; LNCaP95 cell; MR49F cell; prostate cancer cell; VCaP cell
Application: medicine (catalytic inhibitors of DNA topoisomerase II suppress the androgen receptor signaling and prostate cancer progression)

Guipaud, O.; Marguet, E.; Noll, K.; Bouthier De La Tour, C.; Forterre, P. Both DNA gyrase and reverse gyrase are present in the hyperthermophilic bacterium Thermotoga maritima (1997), Proc. Natl. Acad. Sci. USA, 94, 10606-10611 .
Organisms: Thermotoga maritima, Thermotoga maritima DSM 3109
Temperature optimum: 82-86 °C [Thermotoga maritima]
Cloning: DNA gyrase subunit A [Thermotoga maritima]

Coelho, J.; Ferreira, F.; Martins, C.; Leitao, A. Functional characterization and inhibition of the type II DNA topoisomerase coded by African swine fever virus (2016), Virology, 493, 209-216 .
Organisms: African swine fever virus
Natural substrates and products: DNA + ATP + H2O -> DNA + ADP + phosphate
Substrates and products: catenated kDNA + ATP + H2O -> decatenated kDNA + ADP + phosphate; the enzyme cannot supercoil relaxed DNA; supercoiled pBR322 plasmid DNA + ATP + H2O => relaxed pBR322 plasmid DNA + ADP + phosphate
Metals and ions: K+ (the use of KCl is optimal at a concentration of 75 mM); Mg2+ (the enzyme requires Mg2+ at 6 mM for optimal activity. Magnesium can be substituted by Mn2+ (at least at 4 mM) or Cu2+ (at 2 mM) but not by Ca2+ or Zn2+); Na+ (the use of NaCl is optimal at a concentration of 75 mM)
Activators (+): ATP (at least 2 mM ATP is required for optimal activity); dithiothreitol (the optimum concentration for enzyme activity is 1 mM)
pH optimum: 7.5
pH range: 7-9 (the activity of the enzyme is highest between pH 7.0 and 8.0, with 7.5 being optimal, but the enzyme is almost inactive at pH 9.0)
Temperature optimum: 30 °C
Temperature range: 20-50 °C (the optimal temperature for activity ranges between 30 and 37°C, and while 50°C still sustains some activity, no activity is observed below 20°C)
Cloning: expressed in Saccharomyces cerevisiae

Bollimpelli, V.S.; Dholaniya, P.S.; Kondapi, A.K. Topoisomerase IIbeta and its role in different biological contexts (2017), Arch. Biochem. Biophys., 633, 78-84 .
Organisms: Homo sapiens
Substrates and products: the enzyme creates ATP-dependent transient double strand breaks in a segment of DNA, passage of un-broken segment of DNA though these transient breaks followed by re-ligation of broken-ends
Function: physiological function (the enzyme plays a role in different types of DNA repair pathways and is associated with neuronal development, HIV-infection, cancer, and the processes of aging)
Subunits: homodimer

Mladenovic, M.; Stankovic, N.; Matic, S.; Stanic, S.; Mihailovic, M.; Mihailovic, V.; Katanic, J.; Boroja, T.; Vukovic, N. Newly discovered chroman-2,4-diones neutralize the in vivo DNA damage induced by alkylation through the inhibition of topoisomerase IIalpha A story behind the molecular modeling approach (2015), Biochem. Pharmacol., 98, 243-266 .
Organisms: Rattus norvegicus
Substrates and products: ATP + DNA -> ?
Inhibitors (-): (3E)-3-[1-[(2-aminoethyl)amino]ethylidene]-2H-1-benzopyran-2,4(3H)-dione; (3E)-3-[1-[(2-hydroxyethyl)amino]ethylidene]-2H-1-benzopyran-2,4(3H)-dione; (3E,3'E)-3,3'-(1,1'-(ethane-1,2-diylbis(azanediyl))bis(ethan-1-yl-1-ylidene))dichroman-2,4-dione; (3E,3'E)-3,3'-(1,1'-(propane-1,3-diylbis(azanediyl))bis(ethan-1-yl-ylidene))dichroman-2,4-dione; (E)-3-(1-(2-(methylamino)ethylamino)ethylidene)chroman-2,4-dione; (E)-3-(1-(2-mercaptoethylamino)ethylidene)chroman-2,4-dione; 4-hydroxy-3-[(1E)-1-([[(1E)-1-(4-hydroxy-2-oxo- 2H-chromen-3yl)ethylidene]sulfamoyl]imino)ethyl]-2H-chromen-2-one; N-[(1E)-1-(4-hydroxy-2-oxo-2H-chromen-3-yl)ethylidene]aminosulfonamide
KM: 0.31423 mM for ATP (pH and temperature not specified in the publication)
Source tissue: kidney; liver

Jeankumar, V.U.; Kotagiri, S.; Janupally, R.; Suryadevara, P.; Sridevi, J.P.; Medishetti, R.; Kulkarni, P.; Yogeeswari, P.; Sriram, D. Exploring the gyrase ATPase domain for tailoring newer anti-tubercular drugs hit to lead optimization of a novel class of thiazole inhibitors (2015), Bioorg. Med. Chem., 23, 588-601 .
Organisms: Mycobacterium tuberculosis, Mycobacterium tuberculosis H37Rv
Substrates and products: ATP + relaxed pBR322 DNA -> ADP + phosphate + supercoiled pBR322 DNA [Mycobacterium tuberculosis, Mycobacterium tuberculosis H37Rv]
Metals and ions: Mg2+ (0.016 mM used in assay conditions) [Mycobacterium tuberculosis]
Inhibitors (-): 1-(-(5-nitrothiazol-2-yl)piperidin-4-yl)-3-phenylthiourea [Mycobacterium tuberculosis]; 1-(1-(5-nitrothiazol-2-yl)piperidin-4-yl)-3-phenylurea [Mycobacterium tuberculosis]; 1-(4-acetylphenyl)-3-(1-(5-nitrothiazol-2-yl)piperidin-4-yl)thiourea [Mycobacterium tuberculosis]; 1-(4-acetylphenyl)-3-(1-(5-nitrothiazol-2-yl)piperidin-4-yl)urea [Mycobacterium tuberculosis]; 1-(4-chlorobenzyl)-3-(1-(5-nitrothiazol-2-yl)piperidin-4-yl)thiourea [Mycobacterium tuberculosis]; 1-(4-chlorobenzyl)-3-(1-(5-nitrothiazol-2-yl)piperidin-4-yl)urea [Mycobacterium tuberculosis]; 1-(4-chlorophenyl)-3-(1-(5-nitrothiazol-2-yl)piperidin-4-yl)thiourea [Mycobacterium tuberculosis]; 1-(4-chlorophenyl)-3-(1-(5-nitrothiazol-2-yl)piperidin-4-yl)urea [Mycobacterium tuberculosis]; 1-(4-fluorobenzyl)-3-(1-(5-nitrothiazol-2-yl)piperidin-4-yl)thiourea [Mycobacterium tuberculosis]; 1-(4-fluorobenzyl)-3-(1-(5-nitrothiazol-2-yl)piperidin-4-yl)urea [Mycobacterium tuberculosis]; 1-(4-fluorophenyl)-3-(1-(5-nitrothiazol-2-yl)piperidin-4-yl)thiourea [Mycobacterium tuberculosis]; 1-(4-fluorophenyl)-3-(1-(5-nitrothiazol-2-yl)piperidin-4-yl)urea [Mycobacterium tuberculosis]; 1-(4-methoxybenzyl)-3-(1-(5-nitrothiazol-2-yl)piperidin-4-yl)thiourea [Mycobacterium tuberculosis]; 1-(4-methoxybenzyl)-3-(1-(5-nitrothiazol-2-yl)piperidin-4-yl)urea [Mycobacterium tuberculosis]; 1-(4-methoxyphenyl)-3-(1-(5-nitrothiazol-2-yl)piperidin-4-yl)thiourea [Mycobacterium tuberculosis]; 1-(4-methoxyphenyl)-3-(1-(5-nitrothiazol-2-yl)piperidin-4-yl)urea [Mycobacterium tuberculosis]; 1-(4-nitrophenyl)-3-(1-(5-nitrothiazol-2-yl)piperidin-4-yl)thiourea [Mycobacterium tuberculosis]; 1-(4-nitrophenyl)-3-(1-(5-nitrothiazol-2-yl)piperidin-4-yl)urea [Mycobacterium tuberculosis]; 1-(4-tolyl)-3-(1-(5-nitrothiazol-2-yl)piperidin-4-yl)thiourea [Mycobacterium tuberculosis]; 1-(4-tolyl)-3-(1-(5-nitrothiazol-2-yl)piperidin-4-yl)urea [Mycobacterium tuberculosis]; 1-(5-nitrothiazol-2-yl)-N-phenylpiperidin-4-amine [Mycobacterium tuberculosis]; 1-benzyl-3-(1-(5-nitrothiazol-2-yl)piperidin-4-yl)thiourea [Mycobacterium tuberculosis]; 1-benzyl-3-(1-(5-nitrothiazol-2-yl)piperidin-4-yl)urea [Mycobacterium tuberculosis]; 4-chloro-N-(1-(5-nitrothiazol-2-yl)piperidin-4-yl)benzamide [Mycobacterium tuberculosis]; 4-chloro-N-(1-(5-nitrothiazol-2-yl)piperidin-4-yl)benzenesulfonamide [Mycobacterium tuberculosis]; 4-fluoro-N-(1-(5-nitrothiazol-2-yl)piperidin-4-yl)benzamide [Mycobacterium tuberculosis]; 4-fluoro-N-(1-(5-nitrothiazol-2-yl)piperidin-4-yl)benzenesulfonamide [Mycobacterium tuberculosis]; 4-methoxy-N-(1-(5-nitrothiazol-2-yl)piperidin-4-yl)benzamide [Mycobacterium tuberculosis]; 4-methoxy-N-(1-(5-nitrothiazol-2-yl)piperidin-4-yl)benzenesulfonamide [Mycobacterium tuberculosis]; 6-(3,4-dimethylphenyl)-3-[[4-[3-(4-methylpiperazin-1-yl)propoxy]phenyl]amino]pyrazine-2-carboxamide [Mycobacterium tuberculosis]; not inhibited by Isoniazid, rifampicin, and afloxacin [Mycobacterium tuberculosis]; N-(1-(5-nitrothiazol-2-yl)piperidin-4-yl)-1-phenylmethanesulfonamide [Mycobacterium tuberculosis]; N-(1-(5-nitrothiazol-2-yl)piperidin-4-yl)-2-phenylacetamide [Mycobacterium tuberculosis]; N-(1-(5-nitrothiazol-2-yl)piperidin-4-yl)benzamide [Mycobacterium tuberculosis]; N-(1-(5-nitrothiazol-2-yl)piperidin-4-yl)benzenesulfonamide [Mycobacterium tuberculosis]; N-(4-chlorobenzyl)-1-(5-nitrothiazol-2-yl)piperidin-4-amine [Mycobacterium tuberculosis]; N-(4-fluorobenzyl)-1-(5-nitrothiazol-2-yl)piperidin-4-amine [Mycobacterium tuberculosis]; N-(4-methoxybenzyl)-1-(5-nitrothiazol-2-yl)piperidin-4-amine [Mycobacterium tuberculosis]; N-benzyl-1-(5-nitrothiazol-2-yl)piperidin-4-amine [Mycobacterium tuberculosis]; novobiocin (potent inhibitor) [Mycobacterium tuberculosis]
IC50: 0.0001496 mM for N-(4-fluorobenzyl)-1-(5-nitrothiazol-2-yl)piperidin-4-amine (at pH 7.9 and 37°C) [Mycobacterium tuberculosis]; 0.00018 mM for novobiocin (at pH 7.9 and 37°C) [Mycobacterium tuberculosis]; 0.00023 mM for N-(1-(5-nitrothiazol-2-yl)piperidin-4-yl)benzamide (at pH 7.9 and 37°C) [Mycobacterium tuberculosis]; 0.00105 mM for N-(1-(5-nitrothiazol-2-yl)piperidin-4-yl)benzenesulfonamide (at pH 7.9 and 37°C) [Mycobacterium tuberculosis]; 0.0015 mM for 1-(4-fluorobenzyl)-3-(1-(5-nitrothiazol-2-yl)piperidin-4-yl)thiourea (at pH 7.9 and 37°C) [Mycobacterium tuberculosis]; 0.0015 mM for 1-(4-methoxybenzyl)-3-(1-(5-nitrothiazol-2-yl)piperidin-4-yl)urea (at pH 7.9 and 37°C) [Mycobacterium tuberculosis]; 0.00173 mM for N-(1-(5-nitrothiazol-2-yl)piperidin-4-yl)-2-phenylacetamide (at pH 7.9 and 37°C) [Mycobacterium tuberculosis]; 0.00175 mM for 1-(1-(5-nitrothiazol-2-yl)piperidin-4-yl)-3-phenylurea (at pH 7.9 and 37°C) [Mycobacterium tuberculosis]; 0.002136 mM for 1-benzyl-3-(1-(5-nitrothiazol-2-yl)piperidin-4-yl)urea (at pH 7.9 and 37°C) [Mycobacterium tuberculosis]; 0.0026 mM for 1-(4-fluorophenyl)-3-(1-(5-nitrothiazol-2-yl)piperidin-4-yl)urea (at pH 7.9 and 37°C) [Mycobacterium tuberculosis]; 0.0026 mM for 4-chloro-N-(1-(5-nitrothiazol-2-yl)piperidin-4-yl)benzenesulfonamide (at pH 7.9 and 37°C) [Mycobacterium tuberculosis]; 0.0035 mM for 4-chloro-N-(1-(5-nitrothiazol-2-yl)piperidin-4-yl)benzamide (at pH 7.9 and 37°C) [Mycobacterium tuberculosis]; 0.00356 mM for 1-(4-methoxyphenyl)-3-(1-(5-nitrothiazol-2-yl)piperidin-4-yl)urea (at pH 7.9 and 37°C) [Mycobacterium tuberculosis]; 0.0036 mM for 1-(4-fluorobenzyl)-3-(1-(5-nitrothiazol-2-yl)piperidin-4-yl)urea (at pH 7.9 and 37°C) [Mycobacterium tuberculosis]; 0.004538 mM for 1-(4-methoxyphenyl)-3-(1-(5-nitrothiazol-2-yl)piperidin-4-yl)thiourea (at pH 7.9 and 37°C) [Mycobacterium tuberculosis]; 0.00531 mM for 4-methoxy-N-(1-(5-nitrothiazol-2-yl)piperidin-4-yl)benzenesulfonamide (at pH 7.9 and 37°C) [Mycobacterium tuberculosis]; 0.0054 mM for 4-fluoro-N-(1-(5-nitrothiazol-2-yl)piperidin-4-yl)benzamide (at pH 7.9 and 37°C) [Mycobacterium tuberculosis]; 0.00585 mM for 1-(4-tolyl)-3-(1-(5-nitrothiazol-2-yl)piperidin-4-yl)urea (at pH 7.9 and 37°C) [Mycobacterium tuberculosis]; 0.0064 mM for 1-(4-chlorobenzyl)-3-(1-(5-nitrothiazol-2-yl)piperidin-4-yl)urea (at pH 7.9 and 37°C) [Mycobacterium tuberculosis]; 0.0065 mM for 4-methoxy-N-(1-(5-nitrothiazol-2-yl)piperidin-4-yl)benzamide (at pH 7.9 and 37°C) [Mycobacterium tuberculosis]; 0.00733 mM for 1-(5-nitrothiazol-2-yl)-N-phenylpiperidin-4-amine (at pH 7.9 and 37°C) [Mycobacterium tuberculosis]; 0.0075 mM for 1-benzyl-3-(1-(5-nitrothiazol-2-yl)piperidin-4-yl)thiourea (at pH 7.9 and 37°C) [Mycobacterium tuberculosis]; 0.0076 mM for 1-(4-methoxybenzyl)-3-(1-(5-nitrothiazol-2-yl)piperidin-4-yl)thiourea (at pH 7.9 and 37°C) [Mycobacterium tuberculosis]; 0.00807 mM for 1-(4-fluorophenyl)-3-(1-(5-nitrothiazol-2-yl)piperidin-4-yl)thiourea (at pH 7.9 and 37°C) [Mycobacterium tuberculosis]; 0.008707 mM for 1-(4-chlorophenyl)-3-(1-(5-nitrothiazol-2-yl)piperidin-4-yl)thiourea (at pH 7.9 and 37°C) [Mycobacterium tuberculosis]; 0.00925 mM for N-benzyl-1-(5-nitrothiazol-2-yl)piperidin-4-amine (at pH 7.9 and 37°C) [Mycobacterium tuberculosis]; 0.0098 mM for 1-(-(5-nitrothiazol-2-yl)piperidin-4-yl)-3-phenylthiourea (at pH 7.9 and 37°C) [Mycobacterium tuberculosis]; 0.0098 mM for 1-(4-chlorophenyl)-3-(1-(5-nitrothiazol-2-yl)piperidin-4-yl)urea (at pH 7.9 and 37°C) [Mycobacterium tuberculosis]; 0.0117 mM for 4-fluoro-N-(1-(5-nitrothiazol-2-yl)piperidin-4-yl)benzenesulfonamide (at pH 7.9 and 37°C) [Mycobacterium tuberculosis]; 0.01305 mM for 1-(4-chlorobenzyl)-3-(1-(5-nitrothiazol-2-yl)piperidin-4-yl)thiourea (at pH 7.9 and 37°C) [Mycobacterium tuberculosis]; 0.0157 mM for 1-(4-acetylphenyl)-3-(1-(5-nitrothiazol-2-yl)piperidin-4-yl)urea (at pH 7.9 and 37°C) [Mycobacterium tuberculosis]; 0.01742 mM for N-(4-methoxybenzyl)-1-(5-nitrothiazol-2-yl)piperidin-4-amine (at pH 7.9 and 37°C) [Mycobacterium tuberculosis]
IC50: 0.01785 mM for 1-(4-tolyl)-3-(1-(5-nitrothiazol-2-yl)piperidin-4-yl)thiourea (at pH 7.9 and 37°C) [Mycobacterium tuberculosis]; 0.0199 mM for N-(4-chlorobenzyl)-1-(5-nitrothiazol-2-yl)piperidin-4-amine (at pH 7.9 and 37°C) [Mycobacterium tuberculosis]; 0.02151 mM for 1-(4-nitrophenyl)-3-(1-(5-nitrothiazol-2-yl)piperidin-4-yl)thiourea (at pH 7.9 and 37°C) [Mycobacterium tuberculosis]; 0.02331 mM for 1-(4-acetylphenyl)-3-(1-(5-nitrothiazol-2-yl)piperidin-4-yl)thiourea (at pH 7.9 and 37°C) [Mycobacterium tuberculosis]; 0.0239 mM for 1-(4-nitrophenyl)-3-(1-(5-nitrothiazol-2-yl)piperidin-4-yl)urea (at pH 7.9 and 37°C) [Mycobacterium tuberculosis]; 0.0529 mM for N-(1-(5-nitrothiazol-2-yl)piperidin-4-yl)-1-phenylmethanesulfonamide (at pH 7.9 and 37°C) [Mycobacterium tuberculosis]
Cloning: expressed in Escherichia coli BL21 (DE3) pLysS cells [Mycobacterium tuberculosis]
Purification: Ni-NTA column chromatography [Mycobacterium tuberculosis]

Werner, M.M.; Patel, B.A.; Talele, T.T.; Ashby, C.R.; Li, Z.; Zauhar, R.J. Dual inhibition of Staphylococcus aureus DNA gyrase and topoisomerase IV activity by phenylalanine-derived (Z)-5-arylmethylidene rhodanines (2015), Bioorg. Med. Chem., 23, 6125-6137 .
Organisms: Staphylococcus aureus
Substrates and products: ATP + relaxed pBR322 DNA -> ADP + phosphate + supercoiled pBR322 DNA; ATP + supercoiled pBR322 DNA -> ADP + phosphate + relaxed pBR322 DNA
Metals and ions: Mg2+ (required for activity)
Inhibitors (-): (2R)-2-[(5Z)-5-[[3-(4-fluorophenoxy)phenyl]methylidene]-4-oxo-2-sulfanylidene-1,3-thiazolidin-3-yl]-3-phenylpropanoic acid; (2S)-2-[(5Z)-4-oxo-5-[(3-phenoxyphenyl)methylidene]-2-sulfanylidene-1,3-thiazolidin-3-yl]-3-phenylpropanoic acid; (2S)-2-[(5Z)-4-oxo-5-[(3-[[(2Z)-3-phenylprop-2-en-1-yl]oxy]phenyl)methylidene]-2-sulfanylidene-1,3-thiazolidin-3-yl]-3-phenylpropanoic acid; (2S)-2-[(5Z)-5-([3-[(3,4-dichlorophenyl)methyl]phenyl]methylidene)-4-oxo-2-sulfanylidene-1,3-thiazolidin-3-yl]-3-phenylpropanoic acid; (2S)-2-[(5Z)-5-[(3',4'-dichloro[1,1'-biphenyl]-3-yl)methylidene]-4-oxo-2-sulfanylidene-1,3-thiazolidin-3-yl]-3-phenylpropanoic acid; (2S)-2-[(5Z)-5-[(3-benzoylphenyl)methylidene]-4-oxo-2-sulfanylidene-1,3-thiazolidin-3-yl]-3-phenylpropanoic acid; (2S)-2-[(5Z)-5-[(3-benzylphenyl)methylidene]-4-oxo-2-sulfanylidene-1,3-thiazolidin-3-yl]-3-phenylpropanoic acid; (2S)-2-[(5Z)-5-[([1,1'-biphenyl]-3-yl)methylidene]-4-oxo-2-sulfanylidene-1,3-thiazolidin-3-yl]-3-phenylpropanoic acid; (2S)-2-[(5Z)-5-[[3-(3,4-dichlorophenoxy)phenyl]methylidene]-4-oxo-2-sulfanylidene-1,3-thiazolidin-3-yl]-3-phenylpropanoic acid; (2S)-2-[(5Z)-5-[[3-(3-chlorophenoxy)phenyl]methylidene]-4-oxo-2-sulfanylidene-1,3-thiazolidin-3-yl]-3-phenylpropanoic acid; (2S)-2-[(5Z)-5-[[3-(benzyloxy)phenyl]methylidene]-4-oxo-2-sulfanylidene-1,3-thiazolidin-3-yl]-3-phenylpropanoic acid; novobiocin
Subunits: heterodimer

Gibson, E.G.; King, M.M.; Mercer, S.L.; Deweese, J.E. Two-mechanism model for the interaction of etoposide quinone with topoisomerase IIalpha (2016), Chem. Res. Toxicol., 29, 1541-1548 .
Organisms: Homo sapiens
Substrates and products: ATP + negatively supercoiled pBR322 DNA -> ADP + phosphate + relaxed pBR322 DNA
Metals and ions: Mg2+ (required)
Inhibitors (-): etoposide; etoposide quinone (etoposide quinone inhibits ATP hydrolysis by topoisomerase IIalpha)
Cloning: expressed in Saccharomyces cerevisiae JELDELTAtop1 cells

Janezic, M.; Pogorelcnik, B.; Brvar, M.; Solmajer, T.; Perdih, A. 3-substituted-1H-indazoles as catalytic inhibitors of the human DNA topoisomerase IIalpha (2017), ChemistrySelect, 2, 480-488 .
Organisms: Homo sapiens
Inhibitors (-): 1-[(1,1-dioxo-2,3-dihydro-1H-1l6-thiophen-3-yl)(ethyl)amino]-1-oxopropan-2-yl 1H-indazole-3-carboxylate; 1-[4-[(methanesulfonyl)amino]phenyl]-1-oxopropan-2-yl 1H-indazole-3-carboxylate; 2-oxo-2-(3-sulfamoylanilino)ethyl 1H-indazole-3-carboxylate; 2-[(1,1-dioxo-1l6-thiolan-3-yl)(ethyl)amino]-2-oxoethyl 1H-indazole-3-carboxylate; 2-[(1,1-dioxo-1l6-thiolan-3-yl)(methyl)amino]-2-oxoethyl 1H-indazole-3-carboxylate; 2-[(1,1-dioxo-1l6-thiolan-3-yl)amino]-2-oxoethyl 1H-indazole-3-carboxylate; 2-[(1,1-dioxo-2,3-dihydro-1H-1l6-thiophen-3-yl)(2-methylpropyl)amino]-2-oxoethyl 1H-indazole-3-carboxylate; 2-[(3-carbamoylthiophen-2-yl)amino]-2-oxoethyl 1H-indazole-3-carboxylate; 2-[(butan-2-yl)(1,1-dioxo-2,3-dihydro-1H-1l6-thiophen-3-yl)amino]-2-oxoethyl 1H-indazole-3-carboxylate; 2-[4-(methanesulfonyl)piperazin-1-yl]-2-oxoethyl 1H-indazole-3-carboxylate; 2-[benzyl(1,1-dioxo-2,3-dihydro-1H-1l6-thiophen-3-yl)amino]-2-oxoethyl 1H-indazole-3-carboxylate; 4-(benzylsulfanyl)-6-[[(2-fluorophenyl)methyl]sulfanyl]-1,3,5-triazin-2(1H)-one; 4-(benzylsulfanyl)-6-[[(3-chlorophenyl)methyl]sulfanyl]-1,3,5-triazin-2(1H)-one; amsacrine; daunorubicin; dexrazoxane (i.e, ICRF-187); doxorubicin; etoposide; Merbarone; Mitoxantrone; N-([3-[(methanesulfonyl)amino]phenyl]methyl)-1H-indazole-3-carboxamide; N-([4-[(methylsulfamoyl)methyl]phenyl]methyl)-1H-indazole-3-carboxamide; N-[1-(1H-indazole-3-carbonyl)piperidin-4-yl]methanesulfonamide; N-[1-(1H-indazole-3-carbonyl)piperidin-4-yl]methanesulfonohydrazide; N-[1-(1H-indazole-3-carbonyl)piperidin-4-yl]propane-1-sulfonamide; N-[3-[(methanesulfonyl)amino]propyl]-1H-indazole-3-carboxamide; N-[4-[(methanesulfonyl)amino]-3-methylphenyl]-1H-indazole-3-carboxamide; N-[4-[(methanesulfonyl)amino]phenyl]-1H-indazole-3-carboxamide; Teniposide
IC50: 0.0139 mM for N-[1-(1H-indazole-3-carbonyl)piperidin-4-yl]methanesulfonohydrazide (pH and temperature not specified in the publication); 0.0236 mM for 2-[benzyl(1,1-dioxo-2,3-dihydro-1H-1l6-thiophen-3-yl)amino]-2-oxoethyl 1H-indazole-3-carboxylate (pH and temperature not specified in the publication); 0.0242 mM for 2-[(1,1-dioxo-1l6-thiolan-3-yl)(ethyl)amino]-2-oxoethyl 1H-indazole-3-carboxylate (pH and temperature not specified in the publication); 0.0251 mM for N-[1-(1H-indazole-3-carbonyl)piperidin-4-yl]methanesulfonamide (pH and temperature not specified in the publication); 0.0256 mM for 1-[4-[(methanesulfonyl)amino]phenyl]-1-oxopropan-2-yl 1H-indazole-3-carboxylate (pH and temperature not specified in the publication); 0.0268 mM for 2-oxo-2-(3-sulfamoylanilino)ethyl 1H-indazole-3-carboxylate (pH and temperature not specified in the publication); 0.0289 mM for 2-[(1,1-dioxo-1l6-thiolan-3-yl)amino]-2-oxoethyl 1H-indazole-3-carboxylate (pH and temperature not specified in the publication); 0.0458 mM for N-[4-[(methanesulfonyl)amino]phenyl]-1H-indazole-3-carboxamide (pH and temperature not specified in the publication); 0.06454 mM for 2-[4-(methanesulfonyl)piperazin-1-yl]-2-oxoethyl 1H-indazole-3-carboxylate (pH and temperature not specified in the publication); 0.1963 mM for 2-[(1,1-dioxo-1l6-thiolan-3-yl)(methyl)amino]-2-oxoethyl 1H-indazole-3-carboxylate (pH and temperature not specified in the publication); 0.2146 mM for 2-[(1,1-dioxo-2,3-dihydro-1H-1l6-thiophen-3-yl)(2-methylpropyl)amino]-2-oxoethyl 1H-indazole-3-carboxylate (pH and temperature not specified in the publication); 0.3819 mM for N-[3-[(methanesulfonyl)amino]propyl]-1H-indazole-3-carboxamide (pH and temperature not specified in the publication); 0.4767 mM for 1-[(1,1-dioxo-2,3-dihydro-1H-1l6-thiophen-3-yl)(ethyl)amino]-1-oxopropan-2-yl 1H-indazole-3-carboxylate (pH and temperature not specified in the publication); 0.5 mM for N-([3-[(methanesulfonyl)amino]phenyl]methyl)-1H-indazole-3-carboxamide (IC50 above 0.5 mM, pH and temperature not specified in the publication); 0.5 mM for N-([4-[(methylsulfamoyl)methyl]phenyl]methyl)-1H-indazole-3-carboxamide (IC50 above 0.5 mM, pH and temperature not specified in the publication); 0.5 mM for N-[1-(1H-indazole-3-carbonyl)piperidin-4-yl]propane-1-sulfonamide (IC50 above 0.5 mM, pH and temperature not specified in the publication); 0.5 mM for N-[4-[(methanesulfonyl)amino]-3-methylphenyl]-1H-indazole-3-carboxamide (IC50 above 0.5 mM, pH and temperature not specified in the publication); 1 mM for 2-[(3-carbamoylthiophen-2-yl)amino]-2-oxoethyl 1H-indazole-3-carboxylate (IC50 above 1.0 mM, pH and temperature not specified in the publication); 1 mM for 2-[(butan-2-yl)(1,1-dioxo-2,3-dihydro-1H-1l6-thiophen-3-yl)amino]-2-oxoethyl 1H-indazole-3-carboxylate (IC50 above 1.0 mM, pH and temperature not specified in the publication)

Yao, B.L.; Mai, Y.W.; Chen, S.B.; Xie, H.T.; Yao, P.F.; Ou, T.M.; Tan, J.H.; Wang, H.G.; Li, D.; Huang, S.L.; Gu, L.Q.; Huang, Z.S. Design, synthesis and biological evaluation of novel 7-alkylamino substituted benzo[a]phenazin derivatives as dual topoisomerase I/II inhibitors (2015), Eur. J. Med. Chem., 92, 540-553 .
Organisms: Homo sapiens
Substrates and products: ATP + supercoiled pBR322 plasmid DNA -> ADP + phosphate + relaxed pBR322 plasmid DNA
Inhibitors (-): 1,4-Naphthoquinone; 10-chloro-7-(3-(dimethylamino)propyl)-3-methoxybenzo[a]phenazin-5(7H)- one; 10-chloro-7-(3-(dimethylamino)propyl)benzo[a]phenazin-5(7H)-one; 3-[(10-methoxybenzo[a]phenazin-5-yl)oxy]-N,N-dimethylpropan-1-amine; 7-(2-(4-methylpiperazin-1-yl)ethyl)benzo[a]phenazin-5(7H)-one; 7-(2-(diethylamino)ethyl)benzo[a]phenazin-5(7H)-one; 7-(2-(dimethylamino)ethyl)-3-methoxybenzo[a]phenazin-5(7H)-one; 7-(2-(dimethylamino)ethyl)benzo[a]phenazin-5(7H)-one; 7-(2-(piperidin-1-yl)ethyl)benzo[a]phenazin-5(7H)-one; 7-(2-morpholinoethyl)benzo[a]phenazin-5(7H)-one; 7-(3-(4-methylpiperazin-1-yl)propyl)benzo[a]phenazin-5(7H)-one; 7-(3-(diethylamino)propyl)-3-methoxybenzo[a]phenazin-5(7H)-one; 7-(3-(diethylamino)propyl)benzo[a]phenazin-5(7H)-one; 7-(3-(dimethylamino)propyl)-10-methoxybenzo[a]phenazin-5(7H)-one; 7-(3-(dimethylamino)propyl)-2-methoxybenzo[a]phenazin-5(7H)-one; 7-(3-(dimethylamino)propyl)-3,10-dimethoxybenzo[a]phenazin-5(7H)-one; 7-(3-(dimethylamino)propyl)-3,9-dimethoxybenzo[a]phenazin-5(7H)-one; 7-(3-(dimethylamino)propyl)-3-methoxybenzo[a]phenazin-5(7H)-one; 7-(3-(dimethylamino)propyl)-9-methoxybenzo[a]phenazin-5(7H)-one; 7-(3-(dimethylamino)propyl)benzo[a]phenazin-5(7H)-one; 7-(3-(dimethylamino)propyl)benzo[f]pyrido[2,3-b]quinoxalin-5(7H)-one; 7-(3-(piperidin-1-yl)propyl)benzo[a]phenazin-5(7H)-one; 7-(3-(piperidin-1-yl)propyl)benzo[f]pyrido[2,3-b]quinoxalin-5(7H)-one; 7-(3-(pyrrolidin-1-yl)propyl)benzo[a]phenazin-5(7H)-one; 7-(3-morpholinopropyl)benzo[a]phenazin-5(7H)-one; 7-(4-(diethylamino)butyl)benzo[a]phenazin-5(7H)-one; 7-(4-(dimethylamino)butyl)benzo[a]phenazin-5(7H)-one; 7-propylbenzo[a]phenazin-5(7H)-one; benzo[a]phenazine; camptothecin; NC-190; VP-16; XR 11576
IC50: 0.00006 mM for VP-16 (enzyme from HL-60 cell, at pH 8.0 and 37°C); 0.00007 mM for camptothecin (enzyme from HL-60 cell, at pH 8.0 and 37°C); 0.00054 mM for VP-16 (enzyme from HeLa cell, at pH 8.0 and 37°C); 0.00164 mM for VP-16 (enzyme from K-562 cell, at pH 8.0 and 37°C); 0.00537 mM for camptothecin (enzyme from K-562 cell, at pH 8.0 and 37°C); 0.00891 mM for VP-16 (enzyme from A-549 cell, at pH 8.0 and 37°C); 0.01162 mM for camptothecin (enzyme from HeLa cell, at pH 8.0 and 37°C); 0.02645 mM for camptothecin (enzyme from A-549 cell, at pH 8.0 and 37°C)
Source tissue: A-549 cell; HeLa cell; HL-60 cell; K-562 cell

Gupta, D.; Sachdeva, E.; Haque, M.A.; Rahman, S.; Bansal, R.; Ethayathulla, A.S.; Hassan, M.I.; Kaur, P. Effect of chemical denaturants on the conformational stability of GyrB subunit of DNA gyrase from Salmonella enterica serovar Typhi (2017), Int. J. Biol. Macromol., 103, 165-174 .
Organisms: Salmonella enterica, Salmonella enterica CT18
Subunits: heterotetramer (2 * 97000 + 2 * 90000, calculated from amino acid sequence) [Salmonella enterica]
Stability: guanidium chloride- and urea-mediated denaturation is reversible [Salmonella enterica]
Cloning: expressed in Escherichia coli BL21(DE3) cells [Salmonella enterica]
Purification: Ni-NTA column chromatography and Superdex 200 gel filtration [Salmonella enterica]

Mudeppa, D.G.; Kumar, S.; Kokkonda, S.; White, J.; Rathod, P.K. Topoisomerase II from human malaria parasites expression, purification, and selective inhibition (2015), J. Biol. Chem., 290, 20313-20324 .
Organisms: Plasmodium falciparum
Substrates and products: ATP + catenated kinetoplast DNA -> ADP + phosphate + decatenated kinetoplast DNA; ATP + supercoiled pUC18 plasmid -> ADP + phosphate + relaxed pUC18 plasmid
Metals and ions: Mg2+ (10 mM used in assay conditions)
Inhibitors (-): Ciprofloxacin; etoposide; GSK299423
IC50: 0.0006 mM for GSK299423 (at pH 8.0 and 26°C); 0.02 mM for etoposide (at pH 8.0 and 26°C); 0.035 mM for Ciprofloxacin (at pH 8.0 and 26°C)
Variants: Y829A (active-site mutant)
Cloning: expressed in a wheat germ cell-free transcription-translation system

Nakazawa, N.; Arakawa, O.; Ebe, M.; Yanagida, M. Casein kinase II-dependent phosphorylation of DNA topoisomerase II suppresses the effect of a catalytic topo II inhibitor, ICRF-193, in fission yeast (2019), J. Biol. Chem., 294, 3772-3782 .
Organisms: Schizosaccharomyces pombe
Substrates and products: ATP + kinetoplast DNA -> ?
Inhibitors (-): ICRF-193 (i.e., meso-4,4-(2,3-butanediyl)-bis (2,6-piperazinedione))
Post-translational modification: phosphoprotein (casein kinase II phosphorylates the C-terminal residues Ser-1363 and Ser-1364)
Variants: S1363A/S1364A (the non-phosphorylatable alanine double mutant maintains decatenation activity but has lost much of its ability to hydrolyze ATP as compared to the wild type enzyme); S1363E/S1364E (phosphomimetic double mutant)

Hartmann, S.; Gubaev, A.; Klostermeier, D. Binding and hydrolysis of a single ATP is sufficient for N-gate closure and DNA supercoiling by gyrase (2017), J. Mol. Biol., 429, 3717-3729 .
Organisms: Bacillus subtilis
Substrates and products: ATP + relaxed pUC18 DNA -> ADP + phosphate + supercoiled pUC18 DNA (enzyme that binds and hydrolyzes only one ATP undergoes nucleotide-induced N-gate closure and supercoils DNA); ATP + supercoiled pUC18 DNA -> ADP + phosphate + relaxed pUC18 DNA
Metals and ions: Mg2+ (required, 10 mM used in assay conditions)
KM: 0.85 mM for ATP (mutant enzyme E44Q, at pH 7.5 and 37°C); 1.5 mM for ATP (wild type enzyme, at pH 7.5 and 37°C)
kcat: 0.16 s-1 for ATP (mutant enzyme E44Q, at pH 7.5 and 37°C); 3.4 s-1 for ATP (wild type enzyme, at pH 7.5 and 37°C)
Variants: D75N (nucleotide-binding-deficient mutant of subunit GyrB); E44Q (ATP-hydrolysis-deficient mutant of subunit GyrB)
Cloning: expressed in Escherichia coli BL21(DE3) cells

Mahalapbutr, P.; Chusuth, P.; Kungwan, N.; Chavasiri, W.; Wolschann, P.; Rungrotmongkol, T. Molecular recognition of naphthoquinone-containing compounds against human DNA topoisomerase IIalpha ATPase domain A molecular modeling study (2017), J. Mol. Liq., 247, 374-385 .
Organisms: Homo sapiens
Inhibitors (-): 1,4-benzoquinone; 3,8-dimethyl-5-(propan-2-yl)-6-[(prop-2-en-1-yl)oxy]naphthalene-1,2-dione; 3,8-dimethyl-6-(octyloxy)-5-(propan-2-yl)naphthalene-1,2-dione; 3,8-dimethyl-6-[(3-methylbut-2-en-1-yl)oxy]-5-(propan-2-yl)naphthalene-1,2-dione; 3,8-dimethyl-6-[[(2Z)-3-phenylprop-2-en-1-yl]oxy]-5-(propan-2-yl)naphthalene-1,2-dione; 4,7-dimethyl-5,6-dioxo-1-(propan-2-yl)-5,6-dihydronaphthalen-2-yl 2-chlorobenzoate; 4,7-dimethyl-5,6-dioxo-1-(propan-2-yl)-5,6-dihydronaphthalen-2-yl 2-methoxybenzoate; 4,7-dimethyl-5,6-dioxo-1-(propan-2-yl)-5,6-dihydronaphthalen-2-yl 4-methoxybenzoate; 4,7-dimethyl-5,6-dioxo-1-(propan-2-yl)-5,6-dihydronaphthalen-2-yl benzoate; 4,7-dimethyl-5,6-dioxo-1-(propan-2-yl)-5,6-dihydronaphthalen-2-yl butanoate; 4,7-dimethyl-5,6-dioxo-1-(propan-2-yl)-5,6-dihydronaphthalen-2-yl decanoate; 4,7-dimethyl-5,6-dioxo-1-(propan-2-yl)-5,6-dihydronaphthalen-2-yl hexanoate; 4,7-dimethyl-5,6-dioxo-1-(propan-2-yl)-5,6-dihydronaphthalen-2-yl octanoate; 6-(benzyloxy)-3,8-dimethyl-5-(propan-2-yl)naphthalene-1,2-dione; 6-(dodecyloxy)-3,8-dimethyl-5-(propan-2-yl)naphthalene-1,2-dione; 6-butoxy-3,8-dimethyl-5-(propan-2-yl)naphthalene-1,2-dione; 6-ethoxy-3,8-dimethyl-5-(propan-2-yl)naphthalene-1,2-dione; 6-methoxy-3,8-dimethyl-5-(propan-2-yl)naphthalene-1,2-dione; 6-[[(2E)-3,7-dimethylocta-2,6-dien-1-yl]oxy]-3,8-dimethyl-5-(propan-2-yl)naphthalene-1,2-dione; salvicine

Enzyme: EC 5.6.2.2: DNA topoisomerase (ATP-hydrolysing).
Kumar 2014, Protein: TOP2B (Q02880)
Kumar 2014, Names used: DNA topoisomerase II; topo II
Kawano 2016, Protein: Top2a (P41516)
Kawano 2016, Names used: DNA topoisomerase II alpha; Topo IIalpha
Plech 2015, Names used: DNA topoisomerase II; TOPOII
Gadelle 2014, Names used: DNA topoisomerase VIII [Paenibacillus polymyxa]; type IIB topoisomerase [Paenibacillus polymyxa]
Li 2015, Names used: DNA topoisomerase II; topo II
Guipaud 1997, Protein: gyrA (O33926), gyrB (P77993) (O33926: DNA gyrase subunit A, P77993: DNA gyrase subunit B) [Thermotoga maritima, Thermotoga maritima DSM 3109]
Guipaud 1997, Names used: top2a [Thermotoga maritima]
Coelho 2016, Names used: pP1192R; type II DNA topoisomerase
Bollimpelli 2017, Names used: DNA topoisomerase IIbeta; Top2b; type II DNA topoisomerase
Mladenovic 2015, Protein: Top2a (P41516)
Mladenovic 2015, Names used: topIIalpha; topoisomerase IIalpha
Jeankumar 2015a, Names used: DNA gyrase B [Mycobacterium tuberculosis]; DNA gyrB [Mycobacterium tuberculosis]; GyrB [Mycobacterium tuberculosis]; gyrB ATPase [Mycobacterium tuberculosis]; type II topoisomerase [Mycobacterium tuberculosis]
Werner 2015, Protein: gyrB (P0A0K8) (gyrB (P0A0K8): subunit B)
Werner 2015, Names used: DNA gyrase; topoisomerase IV; topoIV; type IIA topoisomerase
Gibson 2016, Names used: topoIIalpha; topoisomerase IIalpha
Janezic 2017, Names used: DNA topoisomerase IIalpha; tIIalpha; Topo IIalpha
Yao 2015, Protein: TOP2A (P11388)
Yao 2015, Names used: topo II; Topoisomerase II
Gupta 2017, Protein: serovar typhi [Salmonella enterica, Salmonella enterica CT18]
Gupta 2017, Names used: DNA gyrase [Salmonella enterica]; GyrA (subunit) [Salmonella enterica]; GyrB (subunit) [Salmonella enterica]; type II topoisomerase [Salmonella enterica]
Mudeppa 2015, Names used: TOPOII; Topoisomerase II
Nakazawa 2019, Names used: DNA topoisomerase II; Top2; topo II
Hartmann 2017, Names used: GyrA (subunit); gyrase; GyrB (subunit)
Mahalapbutr 2017, Protein: TOP2A (P11388)
Mahalapbutr 2017, Names used: DNA topoisomerase IIalpha; topoIIalpha